Exopolysaccharide biosynthesis: steps and enzymes across species

Class: Glycan metabolism. Curated in 15 organisms.

Members:
- Low molecular weight protein-tyrosine-phosphatase Wzb (EC 3.1.3.48), 4 proteins: O-phospho-L-tyrosyl-[protein] + H2O = L-tyrosyl-[protein] + phosphate
- Tyrosine-protein kinase wzc (EC 2.7.10.-), 4 proteins: L-tyrosyl-[protein] + ATP = O-phospho-L-tyrosyl-[protein] + ADP + H(+)
- UDP-glucose 4-epimerase (EC 5.1.3.2), 3 proteins: UDP-alpha-D-glucose = UDP-alpha-D-galactose
- Exopolysaccharide production repressor protein, 3 proteins
- Putative polysaccharide export protein wza, 3 proteins
- Transcriptional regulatory protein ChvI, 2 proteins
- Exopolysaccharide production protein ExoY, 2 proteins
- Probable low molecular weight protein-tyrosine-phosphatase EpsP (EC 3.1.3.48), 2 proteins: O-phospho-L-tyrosyl-[protein] + H2O = L-tyrosyl-[protein] + phosphate
- Putative tyrosine-protein kinase AmsA (EC 2.7.10.-), 1 protein: L-tyrosyl-[protein] + ATP = O-phospho-L-tyrosyl-[protein] + ADP + H(+)
- Amylovoran biosynthesis glycosyltransferase AmsB (EC 2.4.-.-), 1 protein
- Amylovoran biosynthesis protein AmsC, 1 protein
- Amylovoran biosynthesis glycosyltransferase AmsD (EC 2.4.-.-), 1 protein
- Amylovoran biosynthesis glycosyltransferase AmsE (EC 2.4.-.-), 1 protein
- Amylovoran biosynthesis protein AmsF, 1 protein
- UDP-galactose-lipid carrier transferase (EC 2.-.-.-), 1 protein
- Amylovoran biosynthesis protein AmsJ (EC 2.-.-.-), 1 protein
- Amylovoran biosynthesis glycosyltransferase AmsK (EC 2.4.-.-), 1 protein
- Amylovoran biosynthesis protein AmsL, 1 protein
- Sensor protein ChvG (EC 2.7.13.3), 1 protein: ATP + protein L-histidine = ADP + protein N-phospho-L-histidine.
- Endo-1,3-1,4-beta-glycanase EglC (EC 3.2.1.-), 1 protein
- Succinoglycan biosynthesis protein ExoA (EC 2.4.-.-), 1 protein
- Exopolysaccharide production protein ExoF, 1 protein
- Succinoglycan biosynthesis protein ExoH, 1 protein
- Succinoglycan biosynthesis protein ExoI, 1 protein
- Endo-1,3-1,4-beta-glycanase ExoK (EC 3.2.1.-), 1 protein
- Succinoglycan biosynthesis protein ExoL (EC 2.-.-.-), 1 protein
- Succinoglycan biosynthesis protein ExoM (EC 2.4.-.-), 1 protein
- Succinoglycan biosynthesis protein ExoO (EC 2.4.-.-), 1 protein
- Succinoglycan biosynthesis transport protein ExoP, 1 protein
- Exopolysaccharide production protein ExoQ, 1 protein
- Succinoglycan biosynthesis transport protein ExoT, 1 protein
- Succinoglycan biosynthesis protein ExoU (EC 2.4.-.-), 1 protein
- Succinoglycan biosynthesis protein ExoV, 1 protein
- Succinoglycan biosynthesis protein ExoW (EC 2.4.-.-), 1 protein
- Endo-1,3-1,4-beta-glycanase ExsH (EC 3.2.1.-), 1 protein
- Tyrosine-protein kinase ptk (EC 2.7.10.-), 1 protein: L-tyrosyl-[protein] + ATP = O-phospho-L-tyrosyl-[protein] + ADP + H(+)
- Low molecular weight protein-tyrosine-phosphatase Ptp (EC 3.1.3.48), 1 protein: O-phospho-L-tyrosyl-[protein] + H2O = L-tyrosyl-[protein] + phosphate
- Putative polysaccharide export protein Wza, 1 protein
- Uncharacterized sugar transferase HI_0872 (EC 2.-.-.-), 1 protein
- Putative tyrosine-protein kinase in cps region (EC 2.7.10.-), 1 protein: L-tyrosyl-[protein] + ATP = O-phospho-L-tyrosyl-[protein] + ADP + H(+)
